Relations of Homo sapiens allantoate in Recon X, through Pathway Commons
The pairs below are inferred automatically from reactions and complexes. Any citations are for those, not for the pair itself.

allantoate is produced from allantoin [PMID 8248161, 11342423].
allantoate is used to produce allantoin [PMID 8248161, 11342423].